Organism: Mus musculus

Ligands in cell-cell communication lists:
- Lep (Leptin): listed by NicheNet v1; predicted

Receptor: Siglech